Curated chemical-gene interactions, Comparative Toxicogenomics Database
Organism: Canis lupus familiaris

Effects on cell and tissue processes:
- the compound results in increased regulation of heart rate, in Cardiovascular System (PMID 15029949)

Compound: diminazene aceturate (MeSH C003915)
